Possible Homo sapiens genes, matched automatically to the figure's text: PRC1, EED, MDM2, AR, TMPRSS2
Possible Mus musculus genes, matched automatically to the figure's text: Prc1, Bmi1, Eed, Mdm2, Ar, Tmprss2, 106821731

Caption: Model for the regulation of BMI1 on androgen receptor independently of PRC1. Besides its PRC1-dependent role (canonical pathway) as a transcriptional repressor, BMI1 also has a PRC1-independent role (noncanonical pathway) as a transcriptional activator: BMI1 stabilizes AR and activates AR-signaling pathway via competitively inhibiting MDM2-induced ubiquitination and degradation of AR in PCa
Paper: BMI1 regulates androgen receptor in prostate cancer independently of the polycomb repressive complex 1. Sen Zhu, et al. Nat Commun. 2018;9:500. PMC5799368, F7
Pathway figure: Model for the regulation of BMI1 on androgen receptor independently of PRC1
